# Gpc3
Organism: Mus musculus
Protein name: Glypican-3

Ligands in cell-cell communication lists:
1. Cd81 (CD81 antigen): listed by Baccin 2020; most lists have ligand and receptor the other way round; membrane ligand; curators' verdict: correct; PMID 23665349
2. Fat1: listed by ConnectomeDB2025; inferred from the human pair; PMID 33420124
3. Ihh (Indian hedgehog protein): listed by ConnectomeDB2025; PMID 23665349
4. Lrrtm4 (Leucine-rich repeat transmembrane neuronal protein 4): listed by ConnectomeDB2025; inferred from the human pair; PMID 23911103
5. Wnt3a (Protein Wnt-3a): listed by ConnectomeDB2025; inferred from the human pair; PMID 30963603